Possible Homo sapiens genes, matched automatically to the figure's text: CASP2, CASP3, CASP6, CASP7, CASP14, CASP1, BAX, XIAP, CASP5, BAK1, HTRA2, CASP4, CASP12, CASP9, CASP8, DIABLO, CASP10

Caption: The pathway of intrinsic apoptosis. BH3-only proteins are upregulated in response to apoptotic stress. They activate BAX (BCL-2-associated X protein) and BAK (BCL-2 homologous antagonist killer) which oligomerize and results in mitochondrial membrane permeabilization. Cytochrome c, SMAC (second mitochondria-derived activator of caspase), and Omi are released and the apoptosome is formed from procaspase-9, dATP, cytochrome c, and APAF-1. Caspases are then activated and begin to cleave cellular proteins resulting in apoptosis. Arrows represent activation and T bars represent inhibition.
Paper: Apoptosis: A Target for Anticancer Therapy. Claire M. Pfeffer, et al. Int J Mol Sci. 2018 Feb;19(2):448. PMC5855670, Figure 1
Pathway figure: Pathway of intrinsic apoptosis
